Organism: Homo sapiens

Regulation collected from pathway and interaction resources:
1. NTS (Neurotensin/neuromedin N) activates (majority of sources) or inhibits [this gene product] [CellChatDB, CellPhoneDB, CellTalkDB, EMBRACE, Fantom5, Guide2Pharma, HINT, HPMR, HPRD, KEGG, Ramilowski2015, SIGNOR, STRING, Wang, connectomeDB2020, iTALK, scConnect; PMID 11723247, 11801734, 16087676, 9851594]
2. Signalling regulators without a cited paper, each activates [this gene product]: NTM [KEGG]

Intercellular roles and location: cell surface, extracellular, plasma membrane, plasma membrane transmembrane, receptor, transmembrane

Target: NTSR2
Identifier: O95665
Protein name: Neurotensin receptor type 2